EC 1.2.1.44: cinnamoyl-CoA reductase (BRENDA) (part 1 of 5)
Reaction: cinnamaldehyde + CoA + NADP+ = cinnamoyl-CoA + NADPH + H+
Class: Oxidoreductases > Acting on the aldehyde or oxo group of donors > With NAD+ or NADP+ as acceptor
Synonyms: AtCCR1, BpCCR1, CCR, CCR1, CCR2, CCRH1, cinnamoyl CoA reductase, cinnamoyl CoA reductase 1, cinnamoyl coenzyme A reductase, cinnamoyl-Co-enzyme A reductase, cinnamoyl-CoA reductase, cinnamoyl-CoA reductase 1, cinnamoyl-CoA reductase1, cinnamoyl-CoA reductase2, cinnamoyl-CoA:NADPH reductase, cinnamoyl-coenzyme A reductase, FaCCR, feruloyl coenzyme A reductase, feruloyl-CoA reductase, ferulyl-CoA reductase, HcCCR1, HcCCR2, Ll-CCRH1, OsCCR1, p-hydroxycinnamoyl coenzyme A reductase, Ph-CCR1, PtCCR, PtoCCR1, PtoCCR7, PvCCR1, PvCCR2, reductase, cinnamoyl coenzyme A, SbCCR1, SbCCR2-1, SbCCR2-2, Ta-CCR2, VcCCR
KEGG pathways: Biosynthesis of secondary metabolites; Phenylpropanoid biosynthesis
BRENDA pathways: phenylpropanoid biosynthesis
MetaCyc pathways: capsiconiate biosynthesis; phenylpropanoid biosynthesis

Protein in Leucaena leucocephala: ccr (Q08GL0) [Sonawane 2013a, Sonawane 2013c, Prasad 2011, Sonawane 2014a, Sonawane 2014b]; studied in [Sonawane 2013b, Prashant 2012, Srivastava 2015]
Natural substrates and products in Leucaena leucocephala: 4-coumaroyl-CoA + NADPH + H+ -> 4-coumaric aldehyde + CoA + NADP+ [Sonawane 2013a]; 5-hydroxyferuloyl-CoA + NADPH + H+ -> 5-hydroxyconiferaldehyde + CoA + NADP+ [Sonawane 2013a, Prasad 2011]; caffeoyl-CoA + NADPH + H+ -> caffealdehyde + CoA + NADP+ [Sonawane 2013a]; cinnamaldehyde + CoA + NADP+ -> cinnamoyl-CoA + NADPH + H+ [Sonawane 2013a]; feruloyl-CoA + NADPH + H+ -> coniferaldehyde + CoA + NADP+ (most favoured substrate) [Sonawane 2013a]; sinapoyl-CoA + NADPH + H+ -> sinapaldehyde + CoA + NADP+ [Sonawane 2013a, Sonawane 2013c, Prasad 2011]; caffeoyl-CoA + NADPH + H+ <=> caffealdehyde + CoA + NADP+ [Sonawane 2013b, Prasad 2011]; coniferaldehyde + CoA + NADP+ <=> feruloyl-CoA + NADPH + H+ [Sonawane 2013b]; coumaroyl-CoA + NADPH + H+ <=> coumaric aldehyde + CoA + NADP+ [Sonawane 2013b]; feruloyl-CoA + NADPH + H+ <=> coniferaldehyde + CoA + NADP+ (best substrate) [Sonawane 2013b]; sinapaldehyde + CoA + NADP+ <=> sinapoyl-CoA + NADPH + H+ [Sonawane 2013b]; sinapoyl-CoA + NADPH + H+ <=> sinapaldehyde + CoA + NADP+ [Sonawane 2013b, Sonawane 2014b]; feruloyl-CoA + NADPH + H+ -> ferulic aldehyde + CoA + NADP+ [Sonawane 2013c]; feruloyl-CoA + NADPH + H+ -> coniferaldehyde + CoA + NADP+ (best substrate) [Prasad 2011]; feruloyl-CoA + NADPH + H+ <=> coniferaldehyde + CoA + NADP+ [Sonawane 2014b]
Substrates and products in Leucaena leucocephala: feruloyl-CoA + NADPH + H+ <=> coniferaldehyde + CoA + NADP+ (best substrate) [Sonawane 2014b]
Cofactors in Leucaena leucocephala: NADP+ [Sonawane 2013a, Sonawane 2013b, Prasad 2011, Sonawane 2014b]; NADPH [Sonawane 2013a, Sonawane 2013b, Sonawane 2013c, Prasad 2011, Sonawane 2014b]
Activators (+) in Leucaena leucocephala: Triton X-100 (106% activity at 1% (v/v)) [Sonawane 2013b]; Tween 20 (113% activity at 1% (v/v)) [Sonawane 2013b]
Inhibitors (-) in Leucaena leucocephala: Ca2+ (86% residual activity at 2 mM) [Sonawane 2013b]; Co2+ (42% residual activity at 2 mM) [Sonawane 2013b]; Cs2+ (83% residual activity at 2 mM) [Sonawane 2013b]; Cu2+ (49% residual activity at 2 mM) [Sonawane 2013b]; Fe2+ (92% residual activity at 2 mM) [Sonawane 2013b]; Hg2+ (complete inhibition at 2 mM) [Sonawane 2013b]; Mg2+ (74% residual activity at 2 mM) [Sonawane 2013b]; Mn2+ (21% residual activity at 2 mM) [Sonawane 2013b]; Ni2+ (25% residual activity at 2 mM) [Sonawane 2013b]; SDS (6% residual activity at 1% (v/v)) [Sonawane 2013b]; Zn2+ (45% residual activity at 2 mM) [Sonawane 2013b]; citraconic anhydride (31% residual activity at 1.5 mM with feruloyl-CoA as substrate) [Sonawane 2013c]; diethylpyrocarbonate (44% residual activity at 3 mM with feruloyl-CoA as substrate) [Sonawane 2013c]; not inhibited by N-ethylmaleimide, 4-hydroxymercurybenzoate, and N-bromosuccinimide [Sonawane 2013c]; N-acetyl imidazole (50% residual activity at 3 mM with feruloyl-CoA as substrate) [Sonawane 2013c]; Phenylglyoxal (47% residual activity at 1 mM with feruloyl-CoA as substrate) [Sonawane 2013c]; phenylmethylsulfonyl fluoride (60% residual activity at 1 mM with feruloyl-CoA as substrate) [Sonawane 2013c]; Woodward's reagent K (54% residual activity at 0.02 mM with feruloyl-CoA as substrate) [Sonawane 2013c]
KM in Leucaena leucocephala: 0.031 mM for coniferaldehyde (in 100 mM phosphate buffer pH 7.8, at 30°C) [Sonawane 2013b]; 0.036 mM for feruloyl-CoA (in 100 mM phosphate buffer pH 6.5, at 30°C) [Sonawane 2013b]; 0.039 mM for sinapaldehyde (in 100 mM phosphate buffer pH 7.8, at 30°C) [Sonawane 2013b]; 0.048 mM for caffeoyl-CoA (in 100 mM phosphate buffer pH 6.5, at 30°C) [Sonawane 2013b]; 0.05 mM for coniferaldehyde (in 100 mM phosphate buffer pH 6.5, at 30°C) [Sonawane 2013b]; 0.057 mM for sinapoyl-CoA (in 100 mM phosphate buffer pH 6.5, at 30°C) [Sonawane 2013b]; 0.06 mM for coumaroyl-CoA (in 100 mM phosphate buffer pH 6.5, at 30°C) [Sonawane 2013b]; 0.067 mM for sinapaldehyde (in 100 mM phosphate buffer pH 6.5, at 30°C) [Sonawane 2013b]; 0.032 mM for feruloyl-CoA (mutant enzyme S99G, pH and temperature not specified in the publication) [Sonawane 2013c]; 0.036 mM for feruloyl-CoA (wild type enzyme, pH and temperature not specified in the publication) [Sonawane 2013c]; 0.039 mM for feruloyl-CoA (mutant enzyme L64W, pH and temperature not specified in the publication) [Sonawane 2013c]; 0.042 mM for feruloyl-CoA (mutant enzyme H215L, pH and temperature not specified in the publication) [Sonawane 2013c]; 0.047 mM for feruloyl-CoA (mutant enzyme R51G, pH and temperature not specified in the publication) [Sonawane 2013c]; 0.057 mM for feruloyl-CoA (mutant enzyme D77G, pH and temperature not specified in the publication) [Sonawane 2013c]; 0.06 mM for feruloyl-CoA (mutant enzyme V200E, pH and temperature not specified in the publication) [Sonawane 2013c]; 0.079 mM for feruloyl-CoA (mutant enzyme S212G, pH and temperature not specified in the publication) [Sonawane 2013c]; 0.096 mM for feruloyl-CoA (mutant enzyme F30V, pH and temperature not specified in the publication) [Sonawane 2013c]; 0.102 mM for feruloyl-CoA (mutant enzyme I31N, pH and temperature not specified in the publication) [Sonawane 2013c]; 0.166 mM for feruloyl-CoA (mutant enzyme R51G/D77G, pH and temperature not specified in the publication) [Sonawane 2013c]; 0.244 mM for feruloyl-CoA (mutant enzyme RF30V/I31N, pH and temperature not specified in the publication) [Sonawane 2013c]
kcat in Leucaena leucocephala: 81 s-1 for sinapaldehyde (in 100 mM phosphate buffer pH 6.5, at 30°C) [Sonawane 2013b]; 94 s-1 for coniferaldehyde (in 100 mM phosphate buffer pH 6.5, at 30°C) [Sonawane 2013b]; 105 s-1 for coumaroyl-CoA (in 100 mM phosphate buffer pH 6.5, at 30°C) [Sonawane 2013b]; 113 s-1 for caffeoyl-CoA (in 100 mM phosphate buffer pH 6.5, at 30°C) [Sonawane 2013b]; 131 s-1 for sinapoyl-CoA (in 100 mM phosphate buffer pH 6.5, at 30°C) [Sonawane 2013b]; 164 s-1 for feruloyl-CoA (in 100 mM phosphate buffer pH 6.5, at 30°C) [Sonawane 2013b]; 210 s-1 for sinapaldehyde (in 100 mM phosphate buffer pH 7.8, at 30°C) [Sonawane 2013b]; 236 s-1 for coniferaldehyde (in 100 mM phosphate buffer pH 7.8, at 30°C) [Sonawane 2013b]; 24 s-1 for feruloyl-CoA (mutant enzyme S212G, pH and temperature not specified in the publication) [Sonawane 2013c]; 44 s-1 for feruloyl-CoA (mutant enzyme H215L, pH and temperature not specified in the publication) [Sonawane 2013c]; 84 s-1 for feruloyl-CoA (mutant enzyme R51G/D77G, pH and temperature not specified in the publication) [Sonawane 2013c]; 100 s-1 for feruloyl-CoA (mutant enzyme R51G, pH and temperature not specified in the publication) [Sonawane 2013c]; 108 s-1 for feruloyl-CoA (mutant enzyme D77G, pH and temperature not specified in the publication) [Sonawane 2013c]; 122 s-1 for feruloyl-CoA (mutant enzyme V200E, pH and temperature not specified in the publication) [Sonawane 2013c]; 137 s-1 for feruloyl-CoA (mutant enzyme F30V, pH and temperature not specified in the publication) [Sonawane 2013c]; 142 s-1 for feruloyl-CoA (mutant enzyme RF30V/I31N, pH and temperature not specified in the publication) [Sonawane 2013c]; 144 s-1 for feruloyl-CoA (mutant enzyme S99G, pH and temperature not specified in the publication) [Sonawane 2013c]; 155 s-1 for feruloyl-CoA (mutant enzyme I31N, pH and temperature not specified in the publication) [Sonawane 2013c]; 160 s-1 for feruloyl-CoA (mutant enzyme L64W, pH and temperature not specified in the publication) [Sonawane 2013c]; 162 s-1 for feruloyl-CoA (wild type enzyme, pH and temperature not specified in the publication) [Sonawane 2013c]
kcat/KM in Leucaena leucocephala: 1200 mM-1 s-1 for sinapaldehyde (in 100 mM phosphate buffer pH 6.5, at 30°C) [Sonawane 2013b]; 1700 mM-1 s-1 for coumaroyl-CoA (in 100 mM phosphate buffer pH 6.5, at 30°C) [Sonawane 2013b]; 1900 mM-1 s-1 for coniferaldehyde (in 100 mM phosphate buffer pH 6.5, at 30°C) [Sonawane 2013b]; 2300 mM-1 s-1 for sinapoyl-CoA (in 100 mM phosphate buffer pH 6.5, at 30°C) [Sonawane 2013b]; 2400 mM-1 s-1 for caffeoyl-CoA (in 100 mM phosphate buffer pH 6.5, at 30°C) [Sonawane 2013b]; 4600 mM-1 s-1 for feruloyl-CoA (in 100 mM phosphate buffer pH 6.5, at 30°C) [Sonawane 2013b]; 5300 mM-1 s-1 for sinapaldehyde (in 100 mM phosphate buffer pH 7.8, at 30°C) [Sonawane 2013b]; 7500 mM-1 s-1 for coniferaldehyde (in 100 mM phosphate buffer pH 7.8, at 30°C) [Sonawane 2013b]; 310 mM-1 s-1 for feruloyl-CoA (mutant enzyme S212G, pH and temperature not specified in the publication) [Sonawane 2013c]; 510 mM-1 s-1 for feruloyl-CoA (mutant enzyme R51G/D77G, pH and temperature not specified in the publication) [Sonawane 2013c]; 590 mM-1 s-1 for feruloyl-CoA (mutant enzyme RF30V/I31N, pH and temperature not specified in the publication) [Sonawane 2013c]; 1000 mM-1 s-1 for feruloyl-CoA (mutant enzyme H215L, pH and temperature not specified in the publication) [Sonawane 2013c]; 1400 mM-1 s-1 for feruloyl-CoA (mutant enzyme F30V, pH and temperature not specified in the publication) [Sonawane 2013c]; 1500 mM-1 s-1 for feruloyl-CoA (mutant enzyme I31N, pH and temperature not specified in the publication) [Sonawane 2013c]; 1900 mM-1 s-1 for feruloyl-CoA (mutant enzyme D77G, pH and temperature not specified in the publication) [Sonawane 2013c]; 2000 mM-1 s-1 for feruloyl-CoA (mutant enzyme V200E, pH and temperature not specified in the publication) [Sonawane 2013c]; 2100 mM-1 s-1 for feruloyl-CoA (mutant enzyme R51G, pH and temperature not specified in the publication) [Sonawane 2013c]; 4100 mM-1 s-1 for feruloyl-CoA (mutant enzyme L64W, pH and temperature not specified in the publication) [Sonawane 2013c]; 4500 mM-1 s-1 for feruloyl-CoA (mutant enzyme S99G, pH and temperature not specified in the publication) [Sonawane 2013c]; 4600 mM-1 s-1 for feruloyl-CoA (wild type enzyme, pH and temperature not specified in the publication) [Sonawane 2013c]
Function in Leucaena leucocephala: metabolism (the enzyme carries out the first committed step in monolignol biosynthesis and acts as a first regulatory point in lignin formation) [Sonawane 2013a]; active site characterization of Ll-CCRH1 by modeling/docking, site directed mutagenesis and chemical modification studies, conformational transitions of Ll-CCRH1 are studied using fluorescence and circualar dichroism spectroscopy, overview. Native Ll-CCRH1 is a multi tryptophan protein, the active site of Ll-CCRH1 is made up of 10 residues, that is, Phe30, Ile31, Arg51, Asp77, Ser136, Tyr170, Lys174, Val200, Ser212, and His215 [Sonawane 2014b]; physiological function (enzyme CCR is involved in lignin biosynthesis and might be playing a role in drought and salinity stress) [Srivastava 2015]
Expression in Leucaena leucocephala: down-regulated (CCR protein is reduced in NaCl treated stems and corresponding lignin deposition is also low) [Srivastava 2015]; up-regulated (the enzyme is induced by mannitol in stems leading to increased enzyme protein content and lignin deposition) [Srivastava 2015]
Source tissue in Leucaena leucocephala: leaf [Prashant 2012]; root [Prashant 2012, Srivastava 2015]; stem [Prashant 2012, Srivastava 2015]; developing root tissue shows a higher level of CCR content and lignin deposition than stem, expression pattern of CCR protein in developing control seedlings, overview [Srivastava 2015]; seedling [Srivastava 2015]
Variants in Leucaena leucocephala: D77A (the mutant shows specificity towards coumaroyl-CoA) [Sonawane 2013a]; D77G (the mutant displays equal affinity for caffeoyl-CoA and sinapoyl-CoA) [Sonawane 2013a]; D77N (the mutant has same substrate affinity (feruloyl CoA) as that of wild type enzyme) [Sonawane 2013a]; F30L (the mutant shows preference for coumaroyl-CoA) [Sonawane 2013a]; F30S (the mutant shows preference for coumaroyl-CoA) [Sonawane 2013a]; F30V (the mutant prefers feruloyl-CoA as favoured substrate) [Sonawane 2013a]; F30Y (the mutant shows preference for coumaroyl-CoA) [Sonawane 2013a]; H215L (the mutant displays preference for sinapoyl-CoA) [Sonawane 2013a]; H215R (coumaroyl-CoA is specific for mutant H215R) [Sonawane 2013a]; H215Y (5-hydroxyferuloyl-CoA is specific for mutant H215Y) [Sonawane 2013a]; I31F (the mutant shows more negative binding energy for hydroxyferuloyl CoA) [Sonawane 2013a]; I31M (the mutant exhibits equal affinity for coumaroyl and hydroxyferulol CoA) [Sonawane 2013a]; I31N (the mutant demonstrates better affinity for sinapoyl CoA over others) [Sonawane 2013a]; K174E (the mutant shows coumaroyl-CoA as preferred substrate) [Sonawane 2013a]; K174M (the mutant is specific for feruloyl CoA) [Sonawane 2013a]; K174N (the mutant has favorable binding energy for hydroxyferuloyl-CoA) [Sonawane 2013a]; K174R (the mutant has favorable binding energy for hydroxyferuloyl-CoA) [Sonawane 2013a]; K174T (the mutant shows coumaroyl-CoA as preferred substrate) [Sonawane 2013a]; R51G (the mutation alters side chain from polar charged to small compact neutral residue, resulting in marked decrease in accessible surface area and leads to loss of interactions with substrate) [Sonawane 2013a]; R51K (the mutant shows affinity towards caffeoyl-CoA) [Sonawane 2013a]; S136A (coumaroyl CoA is a better substrate for mutant S136A) [Sonawane 2013a]; S136C (coumaroyl CoA is a better substrate for mutant S136C) [Sonawane 2013a]; S136P (the mutant shows favored specificity for feruloyl-CoA) [Sonawane 2013a]; S136T (the mutant shows favored specificity for feruloyl-CoA) [Sonawane 2013a]; S136Y (the mutant shows preference for caffeoyl-CoA) [Sonawane 2013a]; S212T (the mutant shows feruloyl CoA as promising substrate) [Sonawane 2013a]; V200A (the mutant displays substrate specificity towards coumaroyl-CoA) [Sonawane 2013a]; V200G (the mutant displays substrate specificity towards coumaroyl-CoA) [Sonawane 2013a]; V200M (the mutant exhibits increased affinity for coumaroyl-CoA) [Sonawane 2013a]
Variants in Leucaena leucocephala: Y170C (the mutant displays less number of interactions compared to the wild type enzyme) [Sonawane 2013a]; Y170F (the mutant shows preference for coumaroyl-CoA) [Sonawane 2013a]; Y170H (the mutant demonstrates affinity for feruloyl-CoA) [Sonawane 2013a]; Y170N (the mutant shows preference for coumaroyl-CoA) [Sonawane 2013a]; D77G (the mutant displays higher Km values (up to 4fold), indicating lower affinity toward substrate, while catalytic efficiencies for these mutant is notably decreased) [Sonawane 2013c]; F30V (the mutant displays higher Km values (up to 4fold), indicating lower affinity toward substrate, while catalytic efficiencies for these mutant is notably decreased) [Sonawane 2013c]; F30V/I31N (the mutant shows approximately 7fold increase in Km and 8fold decrease in kcat/Km values) [Sonawane 2013c]; H215L (the mutant shows no significant change in Km values compared to the wild type enzyme) [Sonawane 2013c]; I131N (the mutant shows slightly reduced catalytic efficiency compared to the wild type) [Sonawane 2013c]; K174M (the mutant shows complete loss of activity with feruloyl-CoA as substrate) [Sonawane 2013c]; L64W (the mutant shows no significant change in Km values compared to the wild type enzyme) [Sonawane 2013c]; R51G (the mutant displays higher Km values (up to 4fold), indicating lower affinity toward substrate, while catalytic efficiencies for these mutant is notably decreased) [Sonawane 2013c]; R51G/D77G (the mutant displays 5fold increase in Km and around 9fold reduction in specificity constant) [Sonawane 2013c]; S136A (the mutant shows complete loss of activity with feruloyl-CoA as substrate) [Sonawane 2013c]; S212G (the mutant exhibits the catalytic efficiencies less than 10% of wild type enzyme) [Sonawane 2013c]; S212G (the mutant shows a 2.5fold increase in Km, 7fold reduction in kcat and 15fold decrease in kcat/Km) [Sonawane 2013c]; S99G (the mutant shows no significant change in Km values compared to the wild type enzyme) [Sonawane 2013c]; V200E (the mutant shows reduced catalytic efficiency compared to the wild type) [Sonawane 2013c]; Y170H (the mutant shows complete loss of activity with feruloyl-CoA as substrate) [Sonawane 2013c]; D77G (site-directed mutagenesis, structure comparison to the wild-type enzyme) [Sonawane 2014b]; F30V (site-directed mutagenesis, structure comparison to the wild-type enzyme) [Sonawane 2014b]; H215L (site-directed mutagenesis, structure comparison to the wild-type enzyme) [Sonawane 2014b]
Variants in Leucaena leucocephala: I31N (site-directed mutagenesis, structure comparison to the wild-type enzyme) [Sonawane 2014b]; K174M (site-directed mutagenesis, structure comparison to the wild-type enzyme) [Sonawane 2014b]; R51G (site-directed mutagenesis, structure comparison to the wild-type enzyme) [Sonawane 2014b]; S136A (site-directed mutagenesis, structure comparison to the wild-type enzyme) [Sonawane 2014b]; S212G (site-directed mutagenesis, structure comparison to the wild-type enzyme) [Sonawane 2014b]; V200E (site-directed mutagenesis, structure comparison to the wild-type enzyme) [Sonawane 2014b]; Y170H (site-directed mutagenesis, structure comparison to the wild-type enzyme) [Sonawane 2014b]
Subunits in Leucaena leucocephala: x * 38000, SDS-PAGE [Sonawane 2013b]; the native protein possesses four Trp residues exposed on the surface and 66% of helical structure, analysis of different enzyme structures by UV-circular dichroism and Rayleigh light scattering, detailed overview [Sonawane 2014a]
Molecular weight in Leucaena leucocephala: 38000 Da (x * 38000, SDS-PAGE) [Sonawane 2013b]
pH optimum in Leucaena leucocephala: 7.5 (forward reaction) [Sonawane 2013b]; 7.8 (reverse reaction) [Sonawane 2013b]; 8 (assay at) [Sonawane 2014a]
Temperature optimum in Leucaena leucocephala: 25 °C (below and above 25°C, gradual loss in the enzyme activity is recorded) [Sonawane 2013b]; 25 °C (assay at) [Sonawane 2014a]
pH stability in Leucaena leucocephala: 6-7 (the enzyme is most stable around pH 6.5 at 25°C for 90 min, while at pH 6.0 and 7.0, the enzyme is stable for 45 and 60 min, respectively) [Sonawane 2013b]; 2-8 (Ll-CCRH1 is transformed into acid induced (pH 2.0) molten globule like structure, exhibiting altered secondary structure, diminished tertiary structure and exposed hydrophobic residues. The molten globule like structure is examined for the thermal and chemical stability. The altered secondary structure of L1-CCRH1 at pH 2.0 is stable up to 90°C. In presence of 0.25 M guanidine hydrochloride (GdnHCl), it gets transformed into different structure which is stable in the vicinity of 2 M GdnHCl (as compared to drastic loss of native structure in 2 M GdnHCl) as seen in far UV-CD spectra. The structural transition of Ll-CCRH1 at pH 2.0 followed another transition after readjusting the pH to 8.0, forming a structure with hardly any similarity to that of native protein) [Sonawane 2014a]
Thermal stability in Leucaena leucocephala: 20-40 °C (the enzyme is stable for 60 min at 25°C and at optimum temperature 30°C, stability is observed for 40 min. However, at 20°C and 35°C, 36% and 42% loss in activity is observed after 60 min. Above 40°C, significant loss in Ll-CCRH1 activity is observed within 30 min) [Sonawane 2013b]; 20-90 °C (the native enzyme undergoes rapid structural transitions at and above 45°C and starts forming aggregates at 55°C, the acid induced molten globule state state of the enzyme structure is stable up to 90°C, overview) [Sonawane 2014a]
Cloning in Leucaena leucocephala: expressed in Escherichia coli BL21(DE3) cells [Sonawane 2013b, Sonawane 2013c]; expressed in Nicotiana tabacum variety Xanthi via Agrobacterium tumefaciens strain LBA4404 [Prashant 2012]
Names used in Leucaena leucocephala: CCRH1 [Sonawane 2013a, Sonawane 2013b, Sonawane 2013c]; cinnamoyl CoA reductase 1 [Sonawane 2013a, Sonawane 2013b, Sonawane 2013c, Sonawane 2014a, Sonawane 2014b]; CCR [Prasad 2011, Prashant 2012, Sonawane 2014b, Srivastava 2015]; cinnamoyl CoA reductase [Prasad 2011, Prashant 2012, Sonawane 2014b, Srivastava 2015]; Ll-CCRH1 [Sonawane 2014a, Sonawane 2014b]

Protein in Populus tomentosa: Q6S3D7 [Han 2014]; CCR (B3VKV0) [Liu 2015]; A0A0F7EVN0, CCR7 (T1WWB5) [Chao 2017a]
Natural substrates and products in Populus tomentosa: 4-coumaroyl-CoA + NADPH + H+ -> 4-coumaraldehyde + CoA + NADP+ [Han 2014, Liu 2015, Chao 2017a]; caffeoyl-CoA + NADPH + H+ -> caffealdehyde + CoA + NADP+ [Han 2014, Liu 2015, Chao 2017a]; cinnamoyl-CoA + NADPH + H+ -> cinnamaldehyde + CoA + NADP+ [Han 2014]; feruloyl-CoA + NADPH + H+ -> coniferaldehyde + CoA + NADP+ (preferred substrate) [Han 2014, Chao 2017a]; sinapoyl-CoA + NADPH + H+ -> sinapaldehyde + CoA + NADP+ [Han 2014, Chao 2017a]; feruloyl-CoA + NADPH + H+ -> coniferaldehyde + CoA + NADP+ [Liu 2015]; CCR converts hydroxycinnamoyl-CoA thioesters to their corresponding cinnamaldehydes in the presence of NADPH [Liu 2015]; feruloyl-CoA + NADPH + H+ -> coniferaldehyde + CoA + NADP+ (highly specific for) [Chao 2017a]
Substrates and products in Populus tomentosa: the substrates of CCR, cinnamoyl-CoA esters, are products of 4-coumarate-CoA ligase (4CL, EC 6.2.1.12), which is an enzyme upstream of CCR. Recombinant Pt4CL can catalyze the conversion of hydroxycinnamic acids to cinnamoyl-CoA esters, with high efficiency [Han 2014]; 4-coumaroyl-CoA + NADPH + H+ -> 4-coumaraldehyde + CoA + NADP+ (chimeric 4CL1-CCR fusion enzyme) [Liu 2015]; caffeoyl-CoA + NADPH + H+ -> caffealdehyde + CoA + NADP+ (chimeric 4CL1-CCR fusion enzyme) [Liu 2015]; feruloyl-CoA + NADPH + H+ -> coniferaldehyde + CoA + NADP+ (chimeric 4CL1-CCR fusion enzyme) [Liu 2015]; no activity with sinapoyl-CoA by chimeric 4CL1-CCR fusion enzyme [Liu 2015]; isozyme PtoCCR1 exhibits specificity for feruloyl-CoA, with no detectable activity for any other hydroxycinnamoyl-CoA esters. Substrate specificity, active site, molecular docking and modeling, overview [Chao 2017a]; substrate specificity, active site, molecular docking and modeling, overview. A132 in CCR7 combined with the catalytic triad might comprisethe catalytic center. In CCR7, L192, F155, and H208 are the substrate-binding sites [Chao 2017a]
Cofactors in Populus tomentosa: NADPH [Han 2014, Liu 2015]; NADPH (the conserved motifs G-X-X-G-X-X-A and D-X-X-D are reported to be involved in NAD(P) binding and adenine binding pocket stabilization. In addition, the NADP specificity motif R(X)5K is identified, which is a key structure that distinguishes CCR from other NAD(H)-dependent SDRs) [Chao 2017a]
KM in Populus tomentosa: Michaelis-Menten kinetics analysis [Han 2014]; 0.323 mM for feruloyl-CoA (pH 6.25, 37°C, recombinant His-tagged enzyme) [Han 2014]; 0.377 mM for 4-coumaroyl-CoA (pH 6.25, 37°C, recombinant His-tagged enzyme) [Han 2014]; 0.617 mM for caffeoyl-CoA (pH 6.25, 37°C, recombinant His-tagged enzyme) [Han 2014]; Michaelis-Menten kinetics [Chao 2017a]; 0.00986 mM for feruloyl-CoA (pH 6.0, 40°C, recombinant His-tagged enzyme) [Chao 2017a]; 0.01431 mM for feruloyl-CoA (pH 6.0, 40°C, recombinant His-tagged wild-type enzyme) [Chao 2017a]; 0.01595 mM for 4-coumaroyl-CoA (pH 6.0, 40°C, recombinant His-tagged wild-type enzyme) [Chao 2017a]; 0.01643 mM for feruloyl-CoA (pH 6.0, 40°C, recombinant His-tagged mutant A132T) [Chao 2017a]; 0.01731 mM for feruloyl-CoA (pH 6.0, 40°C, recombinant His-tagged mutant A132S) [Chao 2017a]; 0.01924 mM for sinapoyl-CoA (pH 6.0, 40°C, recombinant His-tagged mutant F155Y) [Chao 2017a]; 0.01973 mM for 4-coumaroyl-CoA (pH 6.0, 40°C, recombinant His-tagged mutant F155Y) [Chao 2017a]; 0.02376 mM for caffeoyl-CoA (pH 6.0, 40°C, recombinant His-tagged wild-type enzyme) [Chao 2017a]; 0.03123 mM for feruloyl-CoA (pH 6.0, 40°C, recombinant His-tagged mutant F155H) [Chao 2017a]; 0.03494 mM for sinapoyl-CoA (pH 6.0, 40°C, recombinant His-tagged mutant A43V) [Chao 2017a]; 0.04102 mM for sinapoyl-CoA (pH 6.0, 40°C, recombinant His-tagged wild-type enzyme) [Chao 2017a]; 0.04295 mM for caffeoyl-CoA (pH 6.0, 40°C, recombinant His-tagged mutant F155Y) [Chao 2017a]; 0.04887 mM for feruloyl-CoA (pH 6.0, 40°C, recombinant His-tagged mutant A43V) [Chao 2017a]; 0.07474 mM for feruloyl-CoA (pH 6.0, 40°C, recombinant His-tagged mutant L192M) [Chao 2017a]; 0.0933 mM for feruloyl-CoA (pH 6.0, 40°C, recombinant His-tagged mutant F155Y) [Chao 2017a]
kcat in Populus tomentosa: 0.0101 s-1 for feruloyl-CoA (pH 6.0, 40°C, recombinant His-tagged mutant A132T) [Chao 2017a]; 0.0142 s-1 for 4-coumaroyl-CoA (pH 6.0, 40°C, recombinant His-tagged mutant F155Y) [Chao 2017a]; 0.0183 s-1 for 4-coumaroyl-CoA (pH 6.0, 40°C, recombinant His-tagged enzyme) [Chao 2017a]; 0.0192 s-1 for feruloyl-CoA (pH 6.0, 40°C, recombinant His-tagged mutant A132S) [Chao 2017a]; 0.0327 s-1 for caffeoyl-CoA (pH 6.0, 40°C, recombinant His-tagged mutant F155Y) [Chao 2017a]; 0.0362 s-1 for caffeoyl-CoA (pH 6.0, 40°C, recombinant His-tagged enzyme) [Chao 2017a]; 0.064 s-1 for sinapoyl-CoA (pH 6.0, 40°C, recombinant His-tagged enzyme) [Chao 2017a]; 0.098 s-1 for sinapoyl-CoA (pH 6.0, 40°C, recombinant His-tagged mutant A43V) [Chao 2017a]; 0.135 s-1 for sinapoyl-CoA (pH 6.0, 40°C, recombinant His-tagged mutant F155Y) [Chao 2017a]; 0.1409 s-1 for feruloyl-CoA (pH 6.0, 40°C, recombinant His-tagged mutant F155H) [Chao 2017a]; 0.18 s-1 for feruloyl-CoA (pH 6.0, 40°C, recombinant His-tagged enzyme) [Chao 2017a]; 0.8375 s-1 for feruloyl-CoA (pH 6.0, 40°C, recombinant His-tagged mutant A43V) [Chao 2017a]; 1.033 s-1 for feruloyl-CoA (pH 6.0, 40°C, recombinant His-tagged enzyme) [Chao 2017a]; 1.905 s-1 for feruloyl-CoA (pH 6.0, 40°C, recombinant His-tagged mutant L192M) [Chao 2017a]; 2.1 s-1 for feruloyl-CoA (pH 6.0, 40°C, recombinant His-tagged mutant F155Y) [Chao 2017a]
kcat/KM in Populus tomentosa: 1.15 mM-1 s-1 for caffeoyl-CoA (pH 6.0, 40°C, recombinant His-tagged enzyme) [Chao 2017a]; 1.28 mM-1 s-1 for 4-coumaroyl-CoA (pH 6.0, 40°C, recombinant His-tagged enzyme) [Chao 2017a]; 1.56 mM-1 s-1 for sinapoyl-CoA (pH 6.0, 40°C, recombinant His-tagged enzyme) [Chao 2017a]; 18.26 mM-1 s-1 for feruloyl-CoA (pH 6.0, 40°C, recombinant His-tagged enzyme) [Chao 2017a]; 72.19 mM-1 s-1 for feruloyl-CoA (pH 6.0, 40°C, recombinant His-tagged enzyme) [Chao 2017a]
Function in Populus tomentosa: physiological function (cinnamoyl-CoA reductase catalyzes the reduction of cinnamoyl-CoA esters to their respective cinnamaldehydes and is considered as a key enzyme in lignin formation) [Han 2014]; metabolism (the formation of 4-hydroxycinnamaldehydes is catalyzed by 4-coumaric acid:coenzyme A ligase (4CL1) and cinnamoyl coenzyme A reductase (CCR). 4-Hydroxycinnamaldehydes are a class of natural plant secondary products that includes coniferaldehyde, sinapaldehyde, 4-coumaraldehyde and caffealdehyde. They are involved in several secondary metabolism pathways, such as those involved in the biosynthesis of phenolic acids, monolignols, flavonoids and terpenoids. 4-Hydroxycinnamaldehydes are also key intermediates in the biosynthesis and degradation of lignins, which protect cell wall polysaccharides from microbial degradation) [Liu 2015]; evolution (the conserved motifs G-X-X-G-X-X-A and D-X-X-D are reported to be involved in NAD(P) binding and adenine binding pocket stabilization. In addition, the NADP specificity motif R(X)5K is identified, which is a key structure that distinguishes CCR from other NAD(H)-dependent SDRs. Sequence comparisons and phylogenetic analysis of Populus tometosa CCRs, overview. Of the 11 PtoCCR and PtoCCR-like proteins, PtoCCR1 and 7 each catalyze at least one substrate. PtoCCR1 is active only with feruloyl-CoA as a substrate, while PtoCCR7 accepts all hydroxycinnamoyl-CoA esters) [Chao 2017a]; malfunction (the positively charged extended structure of His208 was important in stabilizing CoA, while the mutants (M208, V208, and Y208) were unable to assume this function) [Chao 2017a]; three-dimensional structure analysis of wild-type and mutant enzymes, molecular docking and modeling, overview [Chao 2017a]; three-dimensional structure analysis, molecular docking and modeling, overview [Chao 2017a]
Variants in Populus tomentosa: 4-coumaric acid:coenzyme A ligase (4CL1) and cinnamoyl coenzyme A reductase (CCR) are fused by means of genetic engineering to generate an artificial bifunctional enzyme. Chimeric 4CL1-CCR is overexpressed in Escherichia coli supplemented with phenylpropanoic acids. Three 4-hydroxycinnamaldehydes, p-coumaraldehyde, caffealdehyde and coniferaldehyde, are thereby biosynthesized and secreted into the culture medium. Extracellular hydroxycinnamoyl-CoA thioesters are not detected, hydroxycinnamoyl-CoA thioesters accumulate only in the cell, because they cannot freely pass through the cellular membrane. The fusion enzyme 4CL1-CCR can catalyze sequential multistep reactions, thereby avoiding the permeability problem of intermediates, which reveals its superiority over a mixture of individual native enzymes. The bifunctional enzyme 4CL1-CCR plays a central role in cellular metabolism by converting phenylpropanoic acids to their corresponding cinnamaldehydes [Liu 2015]; A132S (site-directed mutagenesis, the mutant shows altered substrate specificity compared to the wild-type enzyme) [Chao 2017a]; A132T (site-directed mutagenesis, the mutant shows altered substrate specificity compared to the wild-type enzyme) [Chao 2017a]; A43V (site-directed mutagenesis, the mutant shows altered substrate specificity compared to the wild-type enzyme) [Chao 2017a]; F155H (site-directed mutagenesis, the mutant is only active with feruloyl-CoA as substrate in contrast to the wild-type enzyme) [Chao 2017a]; F155Y (site-directed mutagenesis, the mutant exhibits greater catalytic efficiency for sinapoyl-CoA compared to the wild-type PtoCCR7) [Chao 2017a]; H208M (site-directed mutagenesis, inactive mutant) [Chao 2017a]; H208V (site-directed mutagenesis, inactive mutant) [Chao 2017a]; H208Y (site-directed mutagenesis, inactive mutant) [Chao 2017a]; L192M (site-directed mutagenesis, the mutant shows altered substrate specificity compared to the wild-type enzyme) [Chao 2017a]
Subunits in Populus tomentosa: x * 37000, recombinant His-tagged enzyme CCR, SDS-PAGE [Han 2014]; x * 37080, CCR7, sequence calculation [Chao 2017a]; x * 37540, CCR1, sequence calculation [Chao 2017a]
pH optimum in Populus tomentosa: 6.25 (assay at) [Han 2014]; 6 [Chao 2017a]
pH range in Populus tomentosa: 5.5-6.9 (activity range, inactive above pH 7.0, profile overview) [Han 2014]; 4-9 (activity range, profile overview) [Chao 2017a]; 5-8 (activity range, profile overview) [Chao 2017a]
Temperature optimum in Populus tomentosa: 37 °C (assay at) [Han 2014]; 40 °C [Chao 2017a]
Temperature range in Populus tomentosa: 10-60 °C (activity range, profile overview, the enzyme is active even below 10°C) [Chao 2017a]; 20-60 °C (activity range, profile overview) [Chao 2017a]
pI in Populus tomentosa: 6.04 (sequence calculation) [Chao 2017a]; 8.22 (sequence calculation) [Chao 2017a]
Cloning in Populus tomentosa: CCR, recombinant expression of His-tagged enzyme CCR in Escherichia coli, coexpression with 4-coumarate-CoA ligase, EC 6.2.1.12. The best expression conditions for recombinant PtCCR are 6 h of 0.4 mM IPTG induction at 37°C [Han 2014]; gene CCR, recombinant overexpression of chimeric 4CL1-CCR in Escherichia coli strain M15 supplemented with phenylpropanoic acids. Three 4-hydroxycinnamaldehydes, p-coumaraldehyde, caffealdehyde and coniferaldehyde, are thereby biosynthesized and secreted into the culture medium, identification of phenylpropanoic acids and 4-hydroxycinnamaldehydes by HPLCPDAESIMSn [Liu 2015]; gene CCR1, DNA and amino acid sequence determination and analysis of diverse isozymes from Populus tomentosa, phylogenetic analysis, recombinant expression of His-tagged isozyme CCR1 in Escherichia coli strain M15, subcloning in Escherichia coli strain DH5alpha [Chao 2017a]; gene CCR7, DNA and amino acid sequence determination and analysis of diverse isozymes from Populus tomentosa, phylogenetic analysis, recombinant expression of His-tagged wild-type and mutant isozymes CCR7 in Escherichia coli strain M15, subcloning in Escherichia coli strain DH5alpha [Chao 2017a]
Purification in Populus tomentosa: recombinant His-tagged enzyme CCR from Escherichia coli by nickel affinity chromatography and gel filtration [Han 2014]; recombinant His-tagged enzyme CCR1 from Escherichia coli strain M15 by nickel affinity chromatography [Chao 2017a]; recombinant His-tagged wild-type and mutant enzymes CCR7 from Escherichia coli strain M15 by nickel affinity chromatography [Chao 2017a]
Names used in Populus tomentosa: CCR [Han 2014, Liu 2015, Chao 2017a]; cinnamoyl coenzyme A reductase [Liu 2015]; cinnamoyl-coenzyme A reductase [Chao 2017a]; PtoCCR1 [Chao 2017a]; PtoCCR7 [Chao 2017a]

References:
[Sonawane 2013a] Sonawane, P.; Patel, K.; Vishwakarma, R.K.; Singh, S.; Khan, B.M. In silico mutagenesis and docking studies of active site residues suggest altered substrate specificity and possible physiological role of cinnamoyl CoA reductase 1 (Ll-CCRH1) (2013), Bioinformation, 9, 224-232.
[Sonawane 2013b] Sonawane, P.; Vishwakarma, R.K.; Khan, B.M. Biochemical characterization of recombinant cinnamoyl CoA reductase 1 (Ll-CCRH1) from Leucaena leucocephala (2013), Int. J. Biol. Macromol., 58, 154-159.
[Sonawane 2013c] Sonawane, P.; Patel, K.; Vishwakarma, R.K.; Srivastava, S.; Singh, S.; Gaikwad, S.; Khan, B.M. Probing the active site of cinnamoyl CoA reductase 1 (Ll-CCRH1) from Leucaena leucocephala (2013), Int. J. Biol. Macromol., 60C, 33-38.
[Prasad 2011] Prasad, N.K.; Vindal, V.; Kumar, V.; Kabra, A.; Phogat, N.; Kumar, M. Structural and docking studies of Leucaena leucocephala cinnamoyl CoA reductase (2011), J. Mol. Model., 17, 533-541.
[Prashant 2012] Prashant, S.; Sunita, M.; Sirisha, V.; Bhaskar, V.; Rao, A.; Narasu, M.; Kishor, P. Isolation of cinnamoyl CoA reductase and cinnamyl alcohol dehydrogenase gene promoters from Leucaena leucocephala, a leguminous tree species, and characterization of tissue-specific activity in transgenic tobacco (2012), Plant Cell, 108, 421-436.
[Sonawane 2014a] Sonawane, P.D.; Khan, B.M.; Gaikwad, S.M. Conformational transitions of cinnamoyl CoA reductase 1 from Leucaena leucocephala (2014), Int. J. Biol. Macromol., 64, 30-35 .
[Sonawane 2014b] Sonawane, P.; Vishwakarma, R.K.; Singh, S.; Gaikwad, S.; Khan, B.M. Steady state fluorescence studies of wild type recombinant cinnamoyl CoA reductase (Ll-CCRH1) and its active site mutants (2014), J. Fluoresc., 24, 665-673 .
[Han 2014] Han, B.; Liu, S.; Gai, Y.; Jiang, X. Preparation of cinnamoyl-CoA and analysis of the enzyme activity of recombinant CCR protein from Populus tomentosa (2014), J. Plant Biochem. Biotechnol., 23, 348-357 .
[Liu 2015] Liu, S.; Qi, Q.; Chao, N.; Hou, J.; Rao, G.; Xie, J.; Lu, H.; Jiang, X.; Gai, Y. Overexpression of artificially fused bifunctional enzyme 4CL1-CCR a method for production of secreted 4-hydroxycinnamaldehydes in Escherichia coli (2015), Microb. Cell Fact., 14, 118 .
[Srivastava 2015] Srivastava, S.; Vishwakarma, R.K.; Arafat, Y.A.; Gupta, S.K.; Khan, B.M. Abiotic stress induces change in cinnamoyl CoA reductase (CCR) protein abundance and lignin deposition in developing seedlings of Leucaena leucocephala (2015), Physiol. Mol. Biol. Plants, 21, 197-205 .
[Chao 2017a] Chao, N.; Li, N.; Qi, Q.; Li, S.; Lv, T.; Jiang, X.N.; Gai, Y. Characterization of the cinnamoyl-CoA reductase (CCR) gene family in Populus tomentosa reveals the enzymatic active sites and evolution of CCR (2017), Planta, 245, 61-75 .